Curated chemical-gene interactions, Comparative Toxicogenomics Database
Organism: Mus musculus

The compound results in decreased expression of protein:
- Nos2, Ptgs2 (PMID 20637185)

The compound results in increased uptake of protein modified form:
- App (PMID 20637185)

The compound analog results in decreased expression of mRNA:
- Nos2 (PMID 17467989)

The compound analog results in decreased expression of protein:
- Nos2 (PMID 17467989)

Interactions in context:
- the compound inhibits the reaction [tert-Butylhydroperoxide results in increased expression of FOS mRNA] (PMID 15105052)
- the compound analog inhibits the reaction [IFNG protein promotes the reaction [lipopolysaccharide, E coli O55-B5 results in increased expression of SPP1 mRNA]] (PMID 10868913)
- the compound inhibits the reaction [tert-Butylhydroperoxide results in increased expression of JUN mRNA] (PMID 15105052)
- [the compound analog results in decreased expression of NOS2 protein] which results in decreased chemical synthesis of Nitric Oxide (PMID 17467989)
- the compound results in decreased susceptibility to [Lipopolysaccharides results in increased expression of NOS2 protein] (PMID 20637185)
- the compound results in decreased susceptibility to [Lipopolysaccharides results in increased expression of PTGS2 protein] (PMID 20637185)
- the compound inhibits the reaction [SLC14A1 protein affects the transport of Urea] (PMID 17506977)

Effects on cell and tissue processes:
- the compound results in decreased cell population proliferation, in B-Lymphocytes, Cells, Cultured (PMID 7928003)

Compound: Thiourea (MeSH D013890)
